# Prostaglandin reductase 2 (gene PTGR2, UniProt Q32L99, BMDBP01029)

Organism: Bos taurus
Type: enzyme
EC: 1.3.1.48
General function: Involved in 15-oxoprostaglandin 13-oxidase activity
Specific function: Functions as 15-oxo-prostaglandin 13-reductase and acts on 15-keto-PGE1, 15-keto-PGE2, 15-keto-PGE1-alpha and 15-keto-PGE2-alpha with highest activity towards 15-keto-PGE2. Overexpression represses transcriptional activity of PPARG and inhibits adipocyte differentiation (By similarity).

## Associated metabolites
NADP; NADPH; NAD; 13,14-Dihydro-15-keto-PGE2; 15-Keto-prostaglandin E2